Ortholog: myosin XIX
KEGG ortholog K25838
Symbol: MYO19

Pathways:
Motor proteins (map04814)

Functional classification:
KEGG Orthology (KO) > Brite Hierarchies > Protein families: genetic information processing > Mitochondrial biogenesis
KEGG Orthology (KO) > Brite Hierarchies > Protein families: signaling and cellular processes > Cytoskeleton proteins
Mitochondrial biogenesis > Mitochondrial protein import machinery > Outer membrane > Other outer membrane factor
Cytoskeleton proteins > Eukaryotic cytoskeleton proteins > Actin filaments / Microfilaments > Actin-binding proteins > Myosins

Genes in model organisms:
Homo sapiens (human): MYO19
Mus musculus (house mouse): Myo19
Rattus norvegicus (rat): Myo19
Danio rerio (zebrafish): myo19

Cross-references:
GO: 0060002 0032027

References:
Quintero OA et al. Human Myo19 is a novel myosin that associates with mitochondria. Curr Biol 19:2008-13 (2009) doi:10.1016/j.cub.2009.10.026
